Reaction: N-Acetyl-D-glucosamine + alpha-D-Mannose 1-phosphate <-> Phosphate + 4-O-beta-D-Mannopyranosyl-N-acetyl-D-glucosamine (SABIO-RK)
MetaNetX Reaction: MNXR172128

Bacteroides thetaiotaomicron: 1,4-?-mannosyl-N-acetylglucosamine phosphorylase (EC 2.4.1.320).
  - Phosphate + 4-O-beta-D-Mannopyranosyl-N-acetyl-D-glucosamine => alpha-D-Mannose 1-phosphate + N-Acetyl-D-glucosamine; rate law Sequential Bi Bi; recombinant; pH 5.5, 30 °C; Ki(4-O-beta-D-Mannopyranosyl-N-acetyl-D-glucosamine) 0.0017 M, concentration(4-O-beta-D-Mannopyranosyl-N-acetyl-D-glucosamine) 0.0005 to 0.01 M, kcat 240 s^-1, kcat/Km(4-O-beta-D-Mannopyranosyl-N-acetyl-D-glucosamine) 1.1e+05 M^-1 s^-1, Km(4-O-beta-D-Mannopyranosyl-N-acetyl-D-glucosamine) 0.0021 M, concentration(unknown compound) 4.2e-08 M, concentration(Phosphate) 0.0001 to 0.002 M, Km(Phosphate) 0.0006 M
Bacteroides thetaiotaomicron: 1,4-?-mannosyl-N-acetylglucosamine phosphorylase (EC 2.4.1.320), BT_1033 (Q8A8Y4). Source: Discovery of beta-1,4-D-mannosyl-N-acetyl-D-glucosamine phosphorylase involved in the metabolism of N-glycans (PMID 23943617).
  - N-Acetyl-D-glucosamine + alpha-D-Mannose 1-phosphate => 4-O-beta-D-Mannopyranosyl-N-acetyl-D-glucosamine + Phosphate; rate law Michaelis-Menten; recombinant; pH 5.5, 30 °C; concentration(unknown compound) 4.2e-08 M, kcat 37 ± 0.57 s^-1, kcat/Km(N-Acetyl-D-glucosamine) 9600 M^-1 s^-1, Km(N-Acetyl-D-glucosamine) 0.0038 ± 0.00019 M, concentration(alpha-D-Mannose 1-phosphate) 0.01 M, concentration(N-Acetyl-D-glucosamine) 0.001 to 0.06 M
  - alpha-D-Mannose 1-phosphate + N-Acetyl-D-glucosamine => Phosphate + 4-O-beta-D-Mannopyranosyl-N-acetyl-D-glucosamine; rate law Michaelis-Menten; recombinant; pH 5.5, 30 °C; concentration(alpha-D-Mannose 1-phosphate) 0.0005 to 0.01 M, concentration(N-Acetyl-D-glucosamine) 0.01 M, Km(alpha-D-Mannose 1-phosphate) 0.0026 ± 0.0006 M, kcat/Km(alpha-D-Mannose 1-phosphate) 9600 M^-1 s^-1, kcat 25 ± 3.4 s^-1, concentration(unknown compound) 2.1e-07 M